Chapter 3: Small Molecules and Disease
Chapter 3: Small Molecules and Disease. David S. Wishart. PLoS Comput Biol. 2012 Dec;8(12):e1002805. PMC3531289, Figure 1

. A pathway diagram for Phenylketonuria as taken from SMPDB (http://www.smpdb.ca).

Possible Homo sapiens genes, matched automatically to the figure's text: PTER, ACE, AEN
